Regulated entity: WWC1
Type: protein
Organism: Homo sapiens
Identifier: Q8IX03
Protein name: Protein KIBRA

Curated causal relations that act on it:
1. RPS6K (protein family: RPS6KA5, RPS6KA4, RPS6KA3, RPS6KA2, RPS6KA1) up-regulates WWC1 by phosphorylation at Ser947 (CRLNRSDsDSSTLSK), Thr929 (STIIRSKtFSPGPQS).
  Evidence (PMID 24269383; Homo sapiens, breast): Moreover, we found that rsk1/2 specifically phosphorylates kibra at two highly conserved sites (thr(929) and ser(947)) in vitro and in cells. erk_rsk phosphorylation of kibra is required for proper cell proliferation and rsk-mediated phosphorylation also positively modulates kibra's migratory activity.
  Evidence (PMID 24269383; Homo sapiens, breast): Moreover, we found that rsk1/2 specifically phosphorylates kibra at two highly conserved sites (thr(929) and ser(947)) in vitro and in cells. Rsk-mediated phosphorylation is required for kibra binding to rsk1, but not rsk2.
2. RPS6KA1 (Ribosomal protein S6 kinase alpha-1) up-regulates WWC1 by phosphorylation at Thr929 (STIIRSKtFSPGPQS), Ser947 (CRLNRSDsDSSTLSK).
  Evidence (PMID 24269383; Homo sapiens, breast): Moreover, we found that rsk1/2 specifically phosphorylates kibra at two highly conserved sites (thr(929) and ser(947)) in vitro and in cells. Rsk-mediated phosphorylation is required for kibra binding to rsk1, but not rsk2.
  Evidence (PMID 24269383; Homo sapiens, breast): Moreover, we found that rsk1/2 specifically phosphorylates kibra at two highly conserved sites (thr(929) and ser(947)) in vitro and in cells. erk_rsk phosphorylation of kibra is required for proper cell proliferation and rsk-mediated phosphorylation also positively modulates kibra's migratory activity.
3. RPS6KA3 (Ribosomal protein S6 kinase alpha-3) up-regulates WWC1 by phosphorylation at Thr929 (STIIRSKtFSPGPQS), Ser947 (CRLNRSDsDSSTLSK).
  Evidence (PMID 24269383; Homo sapiens, breast): Moreover, we found that rsk1/2 specifically phosphorylates kibra at two highly conserved sites (thr(929) and ser(947)) in vitro and in cells. Rsk-mediated phosphorylation is required for kibra binding to rsk1, but not rsk2.
4. YAP1 (Transcriptional coactivator YAP1) increases the expression of WWC1 by transcriptional regulation (indirect).
  Evidence (PMID 21233212; Homo sapiens, HEK-293 cell): We also found that KIBRA mRNA is induced by YAP overexpression in both murine and human cells, suggesting the evolutionary conservation of KIBRA as a transcriptional target of the Hippo signaling pathway. Thus, our study revealed a new connection between KIBRA and mammalian Hippo signaling.
5. AURKA (Aurora kinase A) acts, with unknown effect, on WWC1 by phosphorylation at Ser539 (TSLSPRSsLSSPSPP).
  Evidence (PMID 21878642; Homo sapiens): We identified the highly conserved ser(539) as the primary phosphorylation site for aurora kinases.
6. AURKB (Aurora kinase B) acts, with unknown effect, on WWC1 by phosphorylation at Ser539 (TSLSPRSsLSSPSPP).
  Evidence (PMID 21878642; Homo sapiens): We identified the highly conserved ser(539) as the primary phosphorylation site for aurora kinases.
7. ERK1/2 (protein family: MAPK3, MAPK1) acts, with unknown effect, on WWC1 by phosphorylation.
  Evidence (PMID 24269383; Homo sapiens, breast; inferred from 70% family members): We demonstrated that erk1/2 phosphorylate kibra at ser(548) in cells as well as in vitro.
8. Gbeta (protein family: GNB5, GNB3, GNB1, GNB2, GNB4) acts, with unknown effect, on WWC1 by phosphorylation.
  Evidence (PMID 24269383; Homo sapiens, breast; inferred from 70% family members): We demonstrated that erk1/2 phosphorylate kibra at ser(548) in cells as well as in vitro.
9. MAPK1 (Mitogen-activated protein kinase 1) acts, with unknown effect, on WWC1 by phosphorylation at Ser548 (SSPSPPCsPLMADPL).
  Evidence (PMID 24269383; Homo sapiens, breast): We demonstrated that erk1/2 phosphorylate kibra at ser(548) in cells as well as in vitro.
10. MAPK3 (Mitogen-activated protein kinase 3) acts, with unknown effect, on WWC1 by phosphorylation at Ser548 (SSPSPPCsPLMADPL).
  Evidence (PMID 24269383; Homo sapiens, breast): We demonstrated that erk1/2 phosphorylate kibra at ser(548) in cells as well as in vitro.
11. PRKCZ (Protein kinase C zeta type) acts, with unknown effect, on WWC1 by phosphorylation at Ser975 (VRMKRPSsVKSLRSE), Ser978 (KRPSSVKsLRSERLI).
  Evidence (PMID 15081397; in vitro): PKCzeta phosphorylates KIBRA at serine 975 and 978